# Dihydrosterigmatocystin
KEGG compound C20445
Also called: DHST

[Properties]
Formula: C18H14O6
Exact mass: 326.0790
Mol weight: 326.30

[Reactions]
S-Adenosyl-L-methionine + Dihydrosterigmatocystin <=> S-Adenosyl-L-homocysteine + Dihydro-O-methylsterigmatocystin (R10307, EC 2.1.1.110)
S-Adenosyl-L-methionine + Dihydrodemethylsterigmatocystin <=> S-Adenosyl-L-homocysteine + Dihydrosterigmatocystin (R10403, EC 2.1.1.109)

[Pathways]
Aflatoxin biosynthesis (map00254)
Metabolic pathways (map01100)
Biosynthesis of secondary metabolites (map01110)

[Cross-references]
PubChem: 163312182
